spermine and spermidine degradation II

Organisms with evidence: Zea mays
Source: MetaCyc

Reaction steps:
1. spermine + oxygen + H2O => 1-(3-aminopropyl)-4-aminobutanal + propane-1,3-diamine + hydrogen peroxide (EC 1.5.3.14; RXN-6421)
   enzyme: spermine oxidase [Zea mays], encoded by MPAO (O64411); cofactors: FAD; inhibited by 1,5-diazabicyclononane (competitive); located in cytoplasm, extracellular space
   enzyme: spermine oxidase [Hordeum vulgare], encoded by BPAO2 (Q93WC0); cofactors: FAD
2. 1-(3-aminopropyl)-4-aminobutanal => 1-(3-aminopropyl)-pyrrolinium + H2O (RXN-6424; spontaneous)
3. 1-(3-aminopropyl)-pyrrolinium => H+ + 1,5-diazabicyclononane (RXN-6425; spontaneous)
4. spermidine + oxygen + H2O => propane-1,3-diamine + 4-aminobutanal + hydrogen peroxide (EC 1.5.3.14; RXN-10747)
   enzyme: spermidine oxidase [Zea mays], encoded by MPAO (O64411); cofactors: FAD; inhibited by agmatine, 1,5-diazabicyclononane (competitive), 1,8-diaminooctane, 1,12-diaminooctane, N-prenylagmatine, guazatine; located in cytoplasm, extracellular space
   enzyme: spermidine oxidase, gene not recorded (protein amine oxidase); cofactors: Cu2+; inhibited by piperidine (competitive), dicyclohexylamine (competitive), cyclohexylamine (competitive), aniline (competitive)
   enzyme: spermidine oxidase [Hordeum vulgare], encoded by BPAO2 (Q93WC0); cofactors: FAD
5. 4-aminobutanal <=> 1-pyrroline + H2O (EC 2.6.1.82; RXN-6423; spontaneous)

Genes (2): MPAO, BPAO2

Identifier: PWY-6440
Synonyms: polyamine degradation II
Pathway class: Spermine and Spermidine Degradation
Linked pathways: propane-1,3-diamine -> beta-alanine biosynthesis I
Expected taxonomic range: Viridiplantae
Expected taxonomic range: Viridiplantae
References: PMID 16406305, 1366693, 18583528, 15064377

Summary:
General Background

Polyamines are widespread in both prokaryotes and eukaryotes, with spermine, spermidine, and putrescine being the most abundant ones. Polyamines play important roles in cell growth and differentiation, in response to abiotic stress such as potassium deficiency, osmotic shock, drought and salt stress, and in plant-pathogen interactions.

In plants, polyamines can be degraded via two routes, the so-called terminal catabolic pathway and the back-conversion pathway. In both cases, H2O2 was produced as a by-product. In the terminal catabolic pathway, plant apoplastic polyamine oxidases (PAOs) oxidize spermine and spermidine to 1,3-diaminopropane, H2O2 and the corresponding aminoaldehydes. These compounds cannot be converted directly to other polyamines. Therefore, this route is referred to as the terminal catabolic pathway [PMID 16406305]. In the back-conversion pathway, polyamines are interconverted. The peroxisome-localized PAOs oxidize spermine to spermidine, and then oxidize spermidine to putrescine [PMID 18583528]. Putrescine can be further degraded by putrescine oxidase (see putrescine degradation IV).

About This Pathway

The terminal catabolic pathway has only been found in monocots. PAOs involved in this route have been characterized in maize, barley, millet, and oat [PMID 1366693]. The association of these PAOs with cell walls suggested they could play specific roles in apoplastic processes such as cell wall maturation and lignification, wound healing, and cell wall reinforcement during pathogen invasion. 1,3-diaminopropane formed from either spermine or spermidine, is a precursor in β-alanine biosynthesis I.
